Model showing REV1’s role in regulating the G2/M transition and specifically the completion of M-phase
REV1 Loss Triggers a G2/M Cell-Cycle Arrest Through Dysregulation of Mitotic Regulators. Brailey Buntin, et al. Genes (Basel). 2026 Jan;17(1). PMC12841074, F5

Model showing REV1’s role in regulating the G2/M transition and specifically the completion of M-phase. (Left) The sequence of events that enables wild-type cells to move from G2 to M phase is shown in the blue circle on the left (which serves as an inlet from the cell cycle depicted in green, showing the G1, S, G2, and M phases). During the G2 phase, upregulation of Cyclin B1 transcription and translation allows it to form a complex with CDK1, creating the Maturation Promoting Factor (MPF), which remains inactive due to phosphorylation (shown as a red P) by G2/M-specific kinases—MYT1 and WEE1—along with PLK1, and the phosphatase CDC25. Here, PLK1 inhibits MYT1, which in turn inhibits the MPF complex. PLK1, through CDC25C, also helps maintain the negative phosphorylation on the MPF complex. At the end of G2, MPF, through positive feedback, phosphorylates and inhibits the G2/M biomarkers to initiate mitosis, after which they are rapidly degraded during M phase. Also shown in the rectangle is an inlet from the M phase of the cell cycle, where tubulin proteins control the normal segregation of chromosomes. (Right) In the absence of REV1, a G2/M cell cycle arrest occurs (represented as a red rectangle blocking the G2/M phase in the green circle representing the cell cycle), characterized by repression of gene expression of the G2/M biomarkers (PKMYT1, CCNB1, PLK1, and CDC25 phosphatase), with minimal, but evident increased protein accumulation of Cyclin B1, decreased histone expression and histone variant PTMs, and dysregulated expression of tubulin genes. Downregulation of H3S28 phosphorylation, along with possibly disrupted chromosomal segregation, due to REV1 limitation, is shown in the rectangle, an inlet from the cell cycle represented as a green circle. Arrows indicate the next step in the pathway; inhibitory arrows indicate negative suppression of the downstream molecules; red arrows indicate suppression; green arrows indicate increased expression; PLK1 is in orange; PKMYT1 (gene) and MYT1 (the corresponding protein) is shown in purple; CDC25C is in blue; CCNB1 (gene) and Cyclin B1 (protein) is in green

Text mining of the figure suggests these Homo sapiens genes: MYT1, PLK1, CDC25C, CCNB1
